Target: ABCA1
Class: transporter
Family: ABCA subfamily
Genes: human ABCA1; mouse Abca1; rat Abca1

Ligands:
- Approved drug: probucol (inhibitor, inhibition, selective; human; PMID 15514211, 15140889)
- bihelical apoA-I mimetic peptide 5A (binding, selective; human; The 5A sequence was able to solubilize phospholipid vesicles and stimulated cholesterol and phospholipid efflux by the ABCA1 transporter with high specificity but no specific binding data was reported; PMID 18805791)